Marfan syndrome
KEGG disease H00653
Category: Congenital malformation

Marfan syndrome (MFS) is a relatively common autosomal dominant disorder of connective tissue. It affects many parts of the body involving the skeletal, ocular, and cardiovascular systems. Cardiac manifestations are significant contributors to morbidity and mortality. MFS is caused by mutations in the gene for fibrillin-1.

## Genes
FBN1 (fibrillin 1)

## Pathways
Cytoskeleton in muscle cells (hsa04820)
Integrin signaling (hsa04518)

## Networks
TGFB signaling (nt06507)
Cytoskeleton in muscle cells (nt06539)
Integrin signaling (nt06548)

## Subgroups
Marfan lipodystrophy syndrome

## Classification
Human diseases in ICD-11 classification > 20 Developmental anomalies > Multiple developmental anomalies or syndromes > LD28  Syndromes with connective tissue involvement as a major feature
Pathway-based classification of diseases > Signal transduction > nt06507  TGFB signaling
Pathway-based classification of diseases > Cellular processes > nt06548  Integrin signaling
Pathway-based classification of diseases > Cellular processes > nt06539  Cytoskeleton in muscle cells

## Cross-references
ICD-11: LD28.01
MeSH: D008382
OMIM: 154700 616914

## References
Robinson PN and Booms P. The molecular pathogenesis of the Marfan syndrome. Cell Mol Life Sci 58:1698-707 (2001) doi:10.1007/PL00000807
Robinson PN et al. The molecular genetics of Marfan syndrome and related disorders. J Med Genet 43:769-87 (2006) doi:10.1136/jmg.2005.039669
Robinson PN et al. Mutations of FBN1 and genotype-phenotype correlations in Marfan syndrome and related fibrillinopathies. Hum Mutat 20:153-61 (2002) doi:10.1002/humu.10113
Robinson PN and Godfrey M. The molecular genetics of Marfan syndrome and related microfibrillopathies. J Med Genet 37:9-25 (2000) doi:10.1136/jmg.37.1.9
Graul-Neumann LM et al. Marfan syndrome with neonatal progeroid syndrome-like lipodystrophy associated with a novel frameshift mutation at the 3' terminus of the FBN1-gene. Am J Med Genet A 152A:2749-55 (2010) doi:10.1002/ajmg.a.33690
